Organism: Rhizobium etli (strain ATCC 51251 / DSM 11541 / JCM 21823 / NBRC 15573 / CFN 42)

Member: Ureidoglycolate lyase, gene allA (RHE_CH03139), UniProt Q2K5I1, EC 4.3.2.3
  (S)-ureidoglycolate = urea + glyoxylate [RHEA:11304]
  Cofactors: Ni(2+)
  Evidence for the pathway: by sequence model

Pathway: (S)-allantoin degradation (nitrogen metabolism) in Rhizobium etli (strain ATCC 51251 / DSM 11541 / JCM 21823 / NBRC 15573 / CFN 42).
